Signaling pathway of DNA damage response (DDR) in the context of chromatin
Chromatin Remodeling and Epigenetic Regulation in Plant DNA Damage Repair. Jin-Hong Kim. Int J Mol Sci. 2019 Sep;20(17):4093. PMC6747262, F1

Signaling pathway of DNA damage response (DDR) in the context of chromatin. Chromatin structure and dynamics are regulated by chromatin remodeling and epigenetic modifications to mediate DNA damage recognition, signaling, and repair.

Possible Homo sapiens genes, matched automatically to the figure's text: ATRIP, DDR1, BRCA1, DDR2, WEE1, RPA3, ATM, ATR, PARP1, RAD51, RAD17, PARP2, RPA2, RPA1, AGO2, ATRX
